One subsystem of iEC042_1314, a genome-scale metabolic model of Escherichia coli 042: 15 reactions and 14 genes.

1. 1-deoxy-d-xyluose transport
   1-deoxy-D-xylulose [extracellular space] ⇌ 1-deoxy-D-xylulose [periplasm]
   Genes: phoE [EC042_0302] or ompN [EC042_1523] or ompC [EC042_2456]
   Rhea 28449, 28448; MetaNetX MNXR97833

2. Chitobiose transport via PTS
   Chitobiose [periplasm] + Phosphoenolpyruvate [cytosol] → Chitobiose-6-phosphate [cytosol] + Pyruvate [cytosol]
   Genes: chbA [EC042_1901] and chbB [EC042_1903] and chbC [EC042_1902] and ptsH [EC042_2624] and ptsI [EC042_2625]
   MetaNetX MNXR96715 Closed in the default model.

3. Nicotinamide riboside transport
   N Ribosylnicotinamide [periplasm] → N Ribosylnicotinamide [cytosol]
   Genes: pnuC [EC042_0771]
   Rhea 33166, 33165; MetaNetX MNXR104059

4. Octadecenoate transport via proton symport
   H+ [periplasm] + Octadecenoate (n-C18:1) [periplasm] → H+ [cytosol] + Octadecenoate (n-C18:1) [cytosol]
   Genes: vacJ [EC042_2587]
   MetaNetX MNXR102143

5. Glycine betaine transport via proton symport (periplasm)
   Glycine betaine [periplasm] + H+ [periplasm] ⇌ Glycine betaine [cytosol] + H+ [cytosol]
   Genes: proP [EC042_4477]
   MetaNetX MNXR100315

6. Octadecanoate transport via proton symport
   H+ [periplasm] + Octadecanoate (n-C18:0) [periplasm] → H+ [cytosol] + Octadecanoate (n-C18:0) [cytosol]
   Genes: vacJ [EC042_2587]
   MetaNetX MNXR102142

7. L-gulonate transport
   L-gulonate [extracellular space] ⇌ L-gulonate [periplasm]
   Genes: phoE [EC042_0302] or ompN [EC042_1523] or ompC [EC042_2456]
   MetaNetX MNXR100474

8. Hexadecanoate transport via proton symport
   H+ [periplasm] + Hexadecanoate (n-C16:0) [periplasm] → H+ [cytosol] + Hexadecanoate (n-C16:0) [cytosol]
   Genes: fadL [EC042_2584]
   MetaNetX MNXR100583

9. Tetradecanoate transport via proton symport
   H+ [periplasm] + Tetradecanoate (n-C14:0) [periplasm] → H+ [cytosol] + Tetradecanoate (n-C14:0) [cytosol]
   Genes: EC042_2588
   MetaNetX MNXR104971

10. Dodecanoate transport via proton symport
   Dodecanoate (n-C12:0) [periplasm] + H+ [periplasm] → Dodecanoate (n-C12:0) [cytosol] + H+ [cytosol]
   Genes: EC042_2588
   MetaNetX MNXR97210

11. Myo-inositol transport
   H+ [periplasm] + Myo-Inositol [periplasm] → H+ [cytosol] + Myo-Inositol [cytosol]
   MetaNetX MNXR100841

12. Inositol transport in via proton symport
   H+ [extracellular space] + Myo-Inositol [extracellular space] ⇌ H+ [cytosol] + Myo-Inositol [cytosol]
   MetaNetX MNXR100841

13. Tricarballylate transport into periplasm
   Tricarballylate [extracellular space] → Tricarballylate [periplasm]
   MetaNetX MNXR104738

14. L-leucine transport in via sodium symport
   L-Leucine [periplasm] + Sodium [periplasm] ⇌ L-Leucine [cytosol] + Sodium [cytosol]
   Genes: brnQ [EC042_0433]
   Rhea 29264, 29263; MetaNetX MNXR101056

15. 4-hydroxy-L-threonine transport
   4-Hydroxy-L-threonine [extracellular space] ⇌ 4-Hydroxy-L-threonine [periplasm]
   Genes: phoE [EC042_0302] or ompN [EC042_1523] or ompC [EC042_2456]
   MetaNetX MNXR95025

Genes: phoE, ompN, ompC, chbA, chbB, chbC, ptsH, ptsI, pnuC, vacJ, proP, fadL, EC042_2588, brnQ

Subsystem: Transport